A compound

[Properties]
  Formula: C20H19NO5
  Exact mass: 353.1263
  Mol weight: 353.37

[Classification]
  Phytochemical compounds > Alkaloids > Alkaloids derived from tyrosine > Isoquinoline alkaloids

This compound is Parfumine.
KEGG compound C09599

[Cross-references]
  CAS: 28230-70-8
  PubChem: 11790
  KNApSAcK: C00001900
  NIKKAJI: J489.545B
